The Aspartate:Alanine Exchanger (AAEx) Family (TC 2.A.81)
=========================================================

Transporter Classification Database family. Class 2: Electrochemical Potential-driven Transporters; subclass 2.A: Porters (uniporters, symporters, antiporters). Superfamily: CPA Superfamily. 8 transport systems.

2.A.81.1.1  The L-aspartate:L-alanine exchanger, AspTBacteria and archaeaAspT of Tetragenococcus halophila sp. D10 (Q8L3K8)
  Substrates: D-aspartate(2-), L-aspartate(1-), D-alanine, L-alanine
  Protein: aspT (Q8L3K8) - Aspartate/alanine antiporter - Tetragenococcus halophilus (Pediococcus halophilus) - 12 TMS - Cell membrane / Multi-pass membrane protein
  PMIDs: 12003930
  Pfam: PF06826

2.A.81.1.2  The putative cobalt porter, CbtD (Rodionov et al., 2009)
  Example: CbtD of Bacteroides fragilis (Q5LCC7) [Bacteroidetes]
  Substrates: cobalt(2+)
  Protein: Q5LCC7 - Putative membrane protein - bacteroides fragilis (strain atcc 25285 / nctc 9343) - 11 TMS - Cell membrane / Multi-pass membrane protein
  PMIDs: 15746427
  Pfam: PF06826, PF02080

2.A.81.1.3  Succinate/ibuprofin/taurine transporter, SucE1 or TMEM184B. Its expression is induced under microaerobic and anaerobic conditions when succinate is produced from glucose via the reductive tricarboxylic acid cycle, and it exhibits succinate counterflow (self exchange) (Fukui et al., 2011).
  Example: Bacteria Actinobacteria SucE1 of Corynebacterium glutamicum (Q8NNI8)
  Substrates: succinate(2-)
  Protein: Cgl2211 (Q8NNI8) - Uncharacterized transporter Cgl2211/cg2425 - Corynebacterium glutamicum (strain ATCC 13032 / DSM 20300 / JCM 1318 / BCRC 11384 / CCUG 27702 / LMG 3730 / NBRC 12168 / NCIMB 10025 / NRRL B-2784 / 534) - 11 TMS - Cell membrane / Multi-pass membrane protein
  PMIDs: 12948626
  Pfam: PF06826, PF02080

2.A.81.1.4  Putative transporter, YbjL
  Example: Bacteria Proteobacteria YbjL of E. coli
  Protein: ybjL (A7ZJR5) - Putative transport protein YbjL - Escherichia coli O139:H28 (strain E24377A / ETEC) - 11 TMS - Cell membrane / Multi-pass membrane protein
  PMIDs: 18676672
  Pfam: PF06826, PF02080

2.A.81.1.5  Putative transport protein YidE Bacteria Proteobacteria YidE of Escherichia coli
  Protein: yidE (B7L824) - Putative transport protein YidE - Escherichia coli (strain 55989 / EAEC) - 11 TMS - Cell membrane / Multi-pass membrane protein
  PMIDs: 19165319
  Pfam: PF06826, PF02080

2.A.81.1.6  Aspartate:alanine antiporter, AspT, of 561 aas. AspT has 7 TMSs, a large cytoplasmic loop containing approximately 200 aas between TMS4 and TMS5, a cytoplasmic N-terminus, and a periplasmic C-terminus (Fujiki et al. 2007).
  Example: Bacteria Proteobacteria AspT of Pseudomonas dacunhae (Comamonas testosteroni)
  Substrates: aspartate(2-), alanine
  Protein: Q845W9 - Aspartate:alanine antiporter - Pseudomonas dacunhae ATCC 21192 - 11 TMS - Cell membrane / Multi-pass membrane protein

2.A.81.2.1  Homologue of AspT (384 aas; 10 putative TMSs; with potential membrane embedded loops between TMSs 4 and 5 and TMSs 9 and 10 (the two halves are internally duplicated)). The central hydrophilic domain in 2.A.81.1.1 is absent in this homologue.
  Example: AspT homologue of Halobacterium sp. NRC-1 (AAC82885) [Archaea]
  Substrates: L-aspartate(1-)
  Protein: O52005 - AspT homologue - Halobacterium salinarium - 10 TMS - Cell membrane / Multi-pass membrane protein
  PMIDs: 11016950, 9847077
  Pfam: PF06826

2.A.81.2.2  YidE/YbjL duplication protein
  Example: Bacteria Thermotogae YidE homologue of Thermosipho melanesiensis
  Protein: A6LP55 - YidE/YbjL duplication - Thermosipho melanesiensis (strain BI429 / DSM 12029) - 12 TMS